HGFAC
Organism: Homo sapiens
Identifier: Q04756
Protein name: Hepatocyte growth factor activator serine protease

Regulation collected from pathway and interaction resources:
- HNF1A (Hepatocyte nuclear factor 1-alpha) induces transcription of HGFAC [ExTRI, NTNU.Curated; PMID 22877752]
- Binding partners, no direction known: SPINT1 [DIP, HINT, HPRD, IntAct, Lit-BM-17, SPIKE; PMID 20004165, 15713485, 33961781, 11013244, 16713569]

Intercellular roles and location: extracellular, intracellular, ligand, secreted